Isoliquiritigenin Inhibits the Growth of Colorectal Cancer Cells through the ESR2/PI3K/AKT Signalling Pathway
Isoliquiritigenin Inhibits the Growth of Colorectal Cancer Cells through the ESR2/PI3K/AKT Signalling Pathway. Fenglin Luo, et al. Pharmaceuticals (Basel). 2024 Jan;17(1). PMC10820227, F7

ESR2/PI3K/AKT signalling pathway

Possible Homo sapiens genes, matched automatically to the figure's text: ESR2, PIK3CA, PIK3CB, PIK3CD, PIK3CG, PIK3R3, PIK3R4, PIK3R5, PIK3R6, PIK3R1, PIK3R2, AKT1, AKT2, AKT3, BCL2
